Eicosapentaenoic Acid
Salmo salar, Comparative Toxicogenomics Database, MeSH D015118

Interactions in context:
- [Arachidonic Acid co-treated with Eicosapentaenoic Acid co-treated with Chlorpyrifos] results in increased expression of FABP3 mRNA (PMID 31536758)
- [Arachidonic Acid co-treated with Eicosapentaenoic Acid co-treated with Chlorpyrifos] results in increased expression of PPARA mRNA (PMID 31536758)

Effects on cell and tissue processes:
- Eicosapentaenoic Acid inhibits the reaction [[Chlorpyrifos results in decreased glucose metabolic process] which results in decreased abundance of Lactic Acid], in Hepatocytes (PMID 31536758)
- [Chlorpyrifos co-treated with Arachidonic Acid co-treated with Eicosapentaenoic Acid] results in increased lipid droplet formation, in Hepatocytes (PMID 31536758)
- [Chlorpyrifos co-treated with Eicosapentaenoic Acid] results in increased lipid droplet formation, in Hepatocytes (PMID 31536758)
- Eicosapentaenoic Acid results in increased lipid droplet formation, in Hepatocytes (PMID 31536758)
- [Chlorpyrifos co-treated with Eicosapentaenoic Acid co-treated with Arachidonic Acid] results in increased monoacylglycerol biosynthetic process, in Hepatocytes (PMID 31536758)
- [[Chlorpyrifos co-treated with Eicosapentaenoic Acid co-treated with Arachidonic Acid] results in increased monoacylglycerol biosynthetic process] which results in increased abundance of 1-arachidonylglycerol, in Hepatocytes (PMID 31536758)
- [[Chlorpyrifos co-treated with Eicosapentaenoic Acid co-treated with Arachidonic Acid] results in increased monoacylglycerol biosynthetic process] which results in increased abundance of 2-palmitoylglycerol, in Hepatocytes (PMID 31536758)
- [[Chlorpyrifos co-treated with Eicosapentaenoic Acid co-treated with Arachidonic Acid] results in increased monoacylglycerol biosynthetic process] which results in increased abundance of glyceryl 2-arachidonate, in Hepatocytes (PMID 31536758)
- [Chlorpyrifos co-treated with Eicosapentaenoic Acid] results in increased monoacylglycerol biosynthetic process, in Hepatocytes (PMID 31536758)
- [[Chlorpyrifos co-treated with Eicosapentaenoic Acid] results in increased monoacylglycerol biosynthetic process] which results in increased abundance of 1-arachidonylglycerol, in Hepatocytes (PMID 31536758)
- [[Chlorpyrifos co-treated with Eicosapentaenoic Acid] results in increased monoacylglycerol biosynthetic process] which results in increased abundance of 2-oleoylglycerol, in Hepatocytes (PMID 31536758)
- [[Chlorpyrifos co-treated with Eicosapentaenoic Acid] results in increased monoacylglycerol biosynthetic process] which results in increased abundance of 2-palmitoylglycerol, in Hepatocytes (PMID 31536758)
- [[Chlorpyrifos co-treated with Eicosapentaenoic Acid] results in increased monoacylglycerol biosynthetic process] which results in increased abundance of glyceryl 2-arachidonate, in Hepatocytes (PMID 31536758)
- Eicosapentaenoic Acid results in increased monoacylglycerol biosynthetic process, in Hepatocytes (PMID 31536758)
- [Eicosapentaenoic Acid results in increased monoacylglycerol biosynthetic process] which results in increased abundance of 1-arachidonylglycerol, in Hepatocytes (PMID 31536758)
- [Eicosapentaenoic Acid results in increased monoacylglycerol biosynthetic process] which results in increased abundance of 2-palmitoylglycerol, in Hepatocytes (PMID 31536758)
- [Eicosapentaenoic Acid results in increased monoacylglycerol biosynthetic process] which results in increased abundance of 2-stearoylglycerol, in Hepatocytes (PMID 31536758)
- [Eicosapentaenoic Acid results in increased monoacylglycerol biosynthetic process] which results in increased abundance of glyceryl 2-arachidonate, in Hepatocytes (PMID 31536758)
- [[Chlorpyrifos co-treated with Arachidonic Acid] affects unsaturated fatty acid biosynthetic process] which results in decreased abundance of Eicosapentaenoic Acid, in Hepatocytes (PMID 31536758)
- [[Chlorpyrifos co-treated with Eicosapentaenoic Acid] affects unsaturated fatty acid biosynthetic process] which results in decreased abundance of alpha-Linolenic Acid, in Hepatocytes (PMID 31536758)
- [[Chlorpyrifos co-treated with Eicosapentaenoic Acid] affects unsaturated fatty acid biosynthetic process] which results in decreased abundance of Arachidonic Acid, in Hepatocytes (PMID 31536758)
- [[Chlorpyrifos co-treated with Eicosapentaenoic Acid] affects unsaturated fatty acid biosynthetic process] which results in decreased abundance of Docosahexaenoic Acids, in Hepatocytes (PMID 31536758)
- [[Chlorpyrifos co-treated with Eicosapentaenoic Acid] affects unsaturated fatty acid biosynthetic process] which results in decreased abundance of Linoleic Acid, in Hepatocytes (PMID 31536758)
- [[Chlorpyrifos co-treated with Eicosapentaenoic Acid] affects unsaturated fatty acid biosynthetic process] which results in decreased abundance of stearidonic acid, in Hepatocytes (PMID 31536758)
- [[Chlorpyrifos co-treated with Eicosapentaenoic Acid] affects unsaturated fatty acid biosynthetic process] which results in increased abundance of docosapentaenoic acid, in Hepatocytes (PMID 31536758)
- [Chlorpyrifos co-treated with Eicosapentaenoic Acid co-treated with Arachidonic Acid] affects unsaturated fatty acid biosynthetic process, in Hepatocytes (PMID 31536758)
- [[Chlorpyrifos co-treated with Eicosapentaenoic Acid co-treated with Arachidonic Acid] affects unsaturated fatty acid biosynthetic process] which results in decreased abundance of alpha-Linolenic Acid, in Hepatocytes (PMID 31536758)
- [[Chlorpyrifos co-treated with Eicosapentaenoic Acid co-treated with Arachidonic Acid] affects unsaturated fatty acid biosynthetic process] which results in decreased abundance of Docosahexaenoic Acids, in Hepatocytes (PMID 31536758)
- [[Chlorpyrifos co-treated with Eicosapentaenoic Acid co-treated with Arachidonic Acid] affects unsaturated fatty acid biosynthetic process] which results in decreased abundance of Linoleic Acid, in Hepatocytes (PMID 31536758)
- [[Chlorpyrifos co-treated with Eicosapentaenoic Acid co-treated with Arachidonic Acid] affects unsaturated fatty acid biosynthetic process] which results in decreased abundance of stearidonic acid, in Hepatocytes (PMID 31536758)
- [[Chlorpyrifos co-treated with Eicosapentaenoic Acid co-treated with Arachidonic Acid] affects unsaturated fatty acid biosynthetic process] which results in increased abundance of adrenic acid, in Hepatocytes (PMID 31536758)
- [Chlorpyrifos results in decreased unsaturated fatty acid biosynthetic process] which results in decreased abundance of Eicosapentaenoic Acid, in Hepatocytes (PMID 31536758)
- [Eicosapentaenoic Acid affects unsaturated fatty acid biosynthetic process] which results in decreased abundance of alpha-Linolenic Acid, in Hepatocytes (PMID 31536758)
- [Eicosapentaenoic Acid affects unsaturated fatty acid biosynthetic process] which results in decreased abundance of docosapentaenoic acid, in Hepatocytes (PMID 31536758)
- [Eicosapentaenoic Acid affects unsaturated fatty acid biosynthetic process] which results in increased abundance of docosapentaenoic acid, in Hepatocytes (PMID 31536758)
